Chitosan
Sus scrofa, Comparative Toxicogenomics Database, MeSH D048271

Effects on cell and tissue processes:
- Chitosan inhibits the reaction [bisphenol A results in decreased cellular metabolic process], in Colon, Epithelial Cells, Cell Line (PMID 37108405)
